Disruption, Glucolipid metabolism leads to impaired, Larval development
Key event relationship 3457, AOP-Wiki
Upstream event: Disruption, Glucolipid metabolism
Downstream event: impaired, Larval development

Part of:
- DBDPE-induced inhibition of mitochondrial complex Ⅰ leading to population decline via neurotoxicity and metabotoxicity. (AOP 564)